MNXR180367: TR_met253_c_m

Reaction: 3-oxooctanoyl-CoA [side 1] = 3-oxooctanoyl-CoA [side 2]
Mass and charge balanced. Transport between compartments.

The same reaction in each source database:
- ModelSEED rxn33761 (TR_met253_c_m): 3-Oxooctanoyl-CoA [inside] = 3-Oxooctanoyl-CoA [outside]
- ModelSEED rxn33764 (TR_met253_c_x): 3-Oxooctanoyl-CoA [inside] = 3-Oxooctanoyl-CoA [outside]
